LYAR: innate immunity interactions
Curated in InnateDB. Organism: Homo sapiens.

- RNF2 (RING1B) physically associates with LYAR (physical association). anti bait coimmunoprecipitation, epithelial cell, prostate gland, PMID 24457600